iAM_Pc455: Fatty Acid Metabolism
Organism: Plasmodium cynomolgi strain B
3 reactions and 9 genes.
The model file names no subsystems; reactions are grouped by the subsystem or pathway that their identifiers have in BiGG, VMH, KEGG or MetaCyc, so a group may be only a fragment of its pathway.

- H+ + NADPH + O2 + Stearoyl-CoA (n-C18:0CoA) → 2 H2O + NADP+ + Octadecenoyl-CoA (n-C18:1CoA) in the cytosol. Stearoyl CoA desaturase  n C180CoA   n C181CoA (EC 1.14.19.1), encoded by PCYB_103050 and PCYB_111300 and PCYB_145790. MetaNetX MNXR97240.
- ATP + CoA + Dodecanoate (n-C12:0) → AMP + Dodecanoyl-CoA (n-C12:0CoA) + Diphosphate in the cytosol. Long-Chain-Fatty-Acid Coenzyme A Ligase, encoded by PCYB_041520 or PCYB_127620 or PCYB_113800 or PCYB_146450 or PCYB_115050 or PCYB_101650.
- ATP + CoA + Tetradecenoate (n-C14:1) → AMP + Diphosphate + Tetradecenoyl-CoA (n-C14:1CoA) in the cytosol. Fatty acid  CoA ligase  tetradecenoate (EC 6.2.1.3), encoded by PCYB_041520 or PCYB_127620 or PCYB_113800 or PCYB_146450 or PCYB_115050 or PCYB_101650. MetaNetX MNXR99148.